Network: Transport of lipids into lamellar body (LB)
KEGG network element N01928, Homo sapiens
Type: Reference

Definition:
Acyl-GlcCer(Golgi) -- ABCA12 -> Acyl-GlcCer(LB)

Steps:
Step 1: Acyl-GlcCer(Golgi) (Acylglucosylceramide) is converted or moved to Acyl-GlcCer(LB) (Acylglucosylceramide) by ABCA12.

Metabolites:
Acylglucosylceramide (C23030)

Genes:
ABCA12; ATP binding cassette subfamily A member 12 (GeneID 26154)

Network maps:
Cornified envelope formation (nt06545)

Pathways:
Cornified envelope formation (hsa04382)

Diseases:
Harlequin ichthyosis (H00733)
Autosomal recessive congenital ichthyosis (H00734)

References:
Breiden B and Sandhoff K. The role of sphingolipid metabolism in cutaneous permeability barrier formation. Biochim Biophys Acta 1841:441-52 (2014) doi:10.1016/j.bbalip.2013.08.010
Akiyama M. The roles of ABCA12 in epidermal lipid barrier formation and keratinocyte differentiation. Biochim Biophys Acta 1841:435-40 (2014) doi:10.1016/j.bbalip.2013.08.009
Goleva E et al. Epithelial barrier repair and prevention of allergy. J Clin Invest 129:1463-1474 (2019) doi:10.1172/JCI124608
